# Isoscoparine
KEGG compound C05990
Also called: Isoscoparin; C-Glucosyl-6 chrysoeriol; Chrysoeriol 6-C-glucoside

[Properties]
  Formula: C22H22O11
  Exact mass: 462.1162
  Mol weight: 462.40

[Reactions]
  S-Adenosyl-L-methionine + Isoorientin <=> S-Adenosyl-L-homocysteine + Isoscoparine (R03731, EC 2.1.1.78)

[Classification]
  Lipids > PK  Polyketides > PK12 Flavonoids > PK1211 Flavones and Flavonols
  Phytochemical compounds > Flavonoids > Flavonoids > Flavones
  Glycosides > C-glycosides

[Cross-references]
  CAS: 20013-23-4
  PubChem: 8266
  ChEBI: 18200
  LIPIDMAPS: LMPK12110738
  KNApSAcK: C00001058
  NIKKAJI: J338.086F
